# Imeglimin hydrochloride (JAN)
KEGG drug D11807
Also called: Twymeeg (TN)

## Properties
* Formula: C6H13N5. HCl
* Exact mass: 191.0938
* Mol weight: 191.6619

## Efficacy
* Antidiabetic

## Class
* Antidiabetic agent
* DG02044  Hypoglycemic agent

## Classification
* Anatomical Therapeutic Chemical (ATC) classification > A ALIMENTARY TRACT AND METABOLISM > A10 DRUGS USED IN DIABETES > A10B BLOOD GLUCOSE LOWERING DRUGS, EXCL. INSULINS > A10BX Other blood glucose lowering drugs, excl. insulins > A10BX15 Imeglimin
* Therapeutic category of drugs in Japan > 3  Agents affecting metabolism > 39  Other agents affecting metabolism > 396  Antidiabetic agents > 3969  Others
* Drug groups > Antidiabetic agent > DG02044  Hypoglycemic agent
* Drug classes > Antidiabetic agent > DG02044  Hypoglycemic agent
* New drug approvals in Japan [br08318.html] > Drugs with new active ingredients
* New drug approvals in the USA, Europe and Japan [br08328.html] > Approval dates by FDA, EMA and PMDA

## Comment
* Therapeutic category: 3969
* ATC code: A10BX15
* Product: D11807<JP>

## Cross-references
* PubChem: 405226672
